BgrT5 - Bifidobacteriaceae
Bifidobacteriaceae, RegPrecise 3

Biological process: Cellobiose utilization
Regulator family: TetR
Regulator type: Transcription factor
Genomes: Bifidobacterium adolescentis ATCC 15703 (1 genes); Bifidobacterium dentium Bd1 (1 genes)
Most common sites: TTATTTATAAGTTTATAAACAA, TTATTTATAAAGTTATAAATAA

Regulated gene orthologs, most conserved first:
- cbpA (Cellobiose phosphorylase (EC 2.4.1.20)): 2 of 2 genomes (BAD_0439, BDP_2127)
